NR1H3 (nuclear receptor subfamily 1, group H, member 3)
Signalling relations curated in SPIKE. Organism: Homo sapiens.

- Interacts with: NRIP1 (IP) [PMID 16189514]; EXOC5 (IP) [PMID 16713569]; NR0B2 (IP) [PMID 16189514]; EDF1 (IP) [PMID 16189514]; PPARA (IP) [PMID 16189514]; RARA (IP) [PMID 16713569]